MNXR164617: superoxide oxidase

Reaction: 2 superoxide (MNXM1107906) [side 1] + a ubiquinone (MNXM731778) [side 2] = a ubiquinol (MNXM732273) [side 2] + 2 O2 (MNXM735438) [side 1]
Not balanced or not checked. Transport between compartments.
EC numbers: 1.10.3.17 (superoxide oxidase)

The same reaction in each source database:
- MetaCyc RXN-20148: 2 dioxygen [outside] + a ubiquinol [inside] <= 2 superoxide [outside] + a ubiquinone [inside] + 2 H+ [inside]
